# C1b-C2b:*-*:C1b+N1b-C2b+N1b; C1b-C2b:*-*:C1b+S2a-C2b+S2a
KEGG reaction class RC03268 (atom-type changes at the reaction centre, the different atoms and the matched atoms)

Substrate-product pairs
- Epithienamycin E / Epithienamycin F

Reactions
- Epithienamycin F + 2-Oxoglutarate + Oxygen <=> Epithienamycin E + Succinate + CO2 + H2O (R10741)

Pathways
- Carbapenem biosynthesis (rn00332)
- Biosynthesis of secondary metabolites (rn01110)

Orthologs
- 2-oxoglutarate-dependent dioxygenase [EC:1.14.20.-] (K18565)
